Fenamiphos
KEGG compound C18659

[Properties]
Formula: C13H22NO3PS
Exact mass: 303.1058
Mol weight: 303.36

[Classification]
Pesticides > Pesticides > Insecticides > Phosphoramido insecticides

[Cross-references]
CAS: 22224-92-6
PubChem: 124489333
